Candidate Homo sapiens genes, from OCR of the figure and alias matching: ENG, RAD50, PRKDC, CHEK2, XRCC6, XRCC5, MRE11, ATM, NLRP2, NME1, TP53

Caption: The mechanism of Nm23-H1 participating in multiple steps of DSBR pathway. Nm23-H1 involved in two pathways, which was cell-cycle checkpoint signaling pathway (ATM, Chk2 and p53 phosphorylated signaling pathway) and DNA repair pathway (interaction with Ku80). Moreover, Nm23-H1 also interacted with MRN complex. MRN complex functioned as the recognition and stabilization of DSBs and was the part of the DSB-sensing machinery. Thus the interaction of Nm23-H1 with MRN complex may promote the signaling of above two pathways
Paper: Nm23-H1 is involved in the repair of ionizing radiation-induced DNA double-strand breaks in the A549 lung cancer cell line. Ya Sheng, et al. BMC Cancer. 2018;18:710. PMC6029351, F7
Pathway figure: Nm23-H1 participating in multiple steps of DSBR pathway
